LGALS14: pathway-derived functional interactions
Reactome functional interaction network. Organism: Homo sapiens.

- LGALS14 is acted on by [expression control] EP300.